cycloartenol + NADPH + H(+) = cycloartanol + NADP(+)
Rhea reaction RHEA:87835

Left side:
- cycloartenol: CHEBI:17030; formula C30H50O, charge 0; SMILES CC(C)=CCC[C@@H](C)[C@H]1CC[C@@]2(C)[C@@H]3CC[C@H]4C(C)(C)[C@@H](O)CC[C@@]45C[C@@]35CC[C@]12C
- NADPH [NADPH(4−)]: CHEBI:57783; formula C21H26N7O17P3, charge -4; SMILES NC(=O)C1=CN([C@@H]2O[C@H](COP(=O)([O-])OP(=O)([O-])OC[C@H]3O[C@@H](n4cnc5c(N)ncnc54)[C@H](OP(=O)([O-])[O-])[C@@H]3O)[C@@H](O)[C@H]2O)C=CC1
- H(+) [hydron]: CHEBI:15378; formula H, charge 1; SMILES [H+]
Right side:
- cycloartanol: CHEBI:747906; formula C30H52O, charge 0
- NADP(+) [NADP(3−)]: CHEBI:58349; formula C21H25N7O17P3, charge -3; SMILES NC(=O)c1ccc[n+]([C@@H]2O[C@H](COP(=O)([O-])OP(=O)([O-])OC[C@H]3O[C@@H](n4cnc5c(N)ncnc54)[C@H](OP(=O)([O-])[O-])[C@@H]3O)[C@@H](O)[C@H]2O)c1
Status: approved, chemically balanced.
Cross-references: MetaCyc RXN-4282

Literature: PMID:25217510
